Ortholog: coiled-coil domain-containing protein 93
KEGG ortholog K28962
Symbol: CCDC93

Genes in model organisms
* Homo sapiens (human): CCDC93
* Drosophila melanogaster (fruit fly): Dmel_CG7773
* Arabidopsis thaliana (thale cress): AT4G32560
* Rattus norvegicus (rat): Ccdc93
